TreR - Thermoanaerobacterales
Thermoanaerobacterales, RegPrecise 3

Biological process: Trehalose utilization
Effector: Trehalose
Regulator family: LacI
Regulator type: Transcription factor
Regulation mode: repressor
Genomes: Thermoanaerobacter ethanolicus X514 (5 genes); Thermoanaerobacter italicus Ab9 (5 genes); Thermoanaerobacter tengcongensis MB4 (5 genes)
Most common sites: AACTGTAAGCGGTTACAGTA, AATTGTAAGCGCTTACAGTT, GATTGTAAGCGCTTACAGTT, AACTGTAAGCGCTTTCAATA

Regulated gene orthologs, most conserved first:
- treR (Predicted trehalose utilization transcriptional regulator, LacI family): 3 of 3 genomes (Teth514_2197, Thit_0760, TTE0803)
- treF (Predicted trehalose utilization ABC transporter, permease protein 1): 3 of 3 genomes (Teth514_2196, Thit_0761, TTE0804)
- treG (Predicted trehalose utilization ABC transporter, permease protein 2): 3 of 3 genomes (Teth514_2195, Thit_0762, TTE0805)
- treE (Predicted trehalose utilization ABC transporter, substrate-binding protein): 3 of 3 genomes (Teth514_2194, Thit_0763, TTE0806)
- treP (Trehalose phosphorylase (EC 2.4.1.64)): 3 of 3 genomes (Teth514_2193, Thit_0764, TTE0807)
